lornoxicam
Rattus norvegicus, Comparative Toxicogenomics Database, MeSH C059451

Lornoxicam results in increased expression of mRNA:
- Lamc2, Timp1 (PMID 23142791)

Lornoxicam results in decreased expression of mRNA:
- Igf1 (PMID 23142791)
